Ortholog: Rho GTPase-activating protein 9
KEGG ortholog K20634
Symbol: ARHGAP9

Functional classification
KEGG Orthology (KO) > Brite Hierarchies > Protein families: genetic information processing > Membrane trafficking
Membrane trafficking > Others > Rho GTPase associated proteins > Rho GTPase-activating proteins

Genes in model organisms
Homo sapiens (human): ARHGAP9
Mus musculus (house mouse): Arhgap9
Rattus norvegicus (rat): Arhgap9
Danio rerio (zebrafish): arhgap9

Cross-references
GO: 0005096

References
Furukawa Y et al. Isolation of a novel human gene, ARHGAP9, encoding a rho-GTPase activating protein. Biochem Biophys Res Commun 284:643-9 (2001) doi:10.1006/bbrc.2001.5022
